# HAVCR2
Organism: Homo sapiens
Identifier: Q8TDQ0
Protein name: Hepatitis A virus cellular receptor 2

Regulation collected from pathway and interaction resources:
- ITK (Tyrosine-protein kinase ITK/TSK) activates HAVCR2 [PhosphoSite, REACH, SIGNOR, Sparser, iPTMnet; PMID 17069754, 26492563, 27757304, 31848194, 32986360]
- LGALS9 (Galectin-9) acts on HAVCR2 [CellChatDB, CellPhoneDB, CellTalkDB, ICELLNET, InnateDB, LRdb, SPIKE, connectomeDB2020, iTALK; PMID 27192565, 16286920, 23967307, 22437870, 18617884]
- CEACAM1 (Cell adhesion molecule CEACAM1) acts on HAVCR2 [ICELLNET, InnateDB, connectomeDB2020; PMID 25363763, 27192565, 26982724]
- HMGB1 (High mobility group protein B1) acts on HAVCR2 [Cellinker, ICELLNET, connectomeDB2020; PMID 23519706, 22842346, 27192565]
- SMAD2 (SMAD family member 2) induces transcription of HAVCR2 [NTNU.Curated; PMID 23213314]
- SMAD4 (SMAD family member 4) induces transcription of HAVCR2 [ExTRI, NTNU.Curated; PMID 23213314]
- Phosphorylation at Tyr265 by ITK [PhosphoSite, REACH, SIGNOR, Sparser; PMID 17069754, 26492563, 32986360]
- Binding partners, no direction known: HAVCR2 [HINT, HPRD; PMID 32313722, 34597046, 14556006]

Intercellular roles and location: cell surface, extracellular, intracellular, plasma membrane, plasma membrane transmembrane, receptor, transmembrane, transmembrane predicted